Organism: Methanopyrus kandleri (strain AV19 / DSM 6324 / JCM 9639 / NBRC 100938)

Member: Geranylgeranylglyceryl phosphate synthase, gene MK0642, UniProt Q8TXM0, EC 2.5.1.41
  sn-glycerol 1-phosphate + (2E,6E,10E)-geranylgeranyl diphosphate = sn-3-O-(geranylgeranyl)glycerol 1-phosphate + diphosphate [RHEA:23404]
  Cofactors: Mg(2+)
  Location: Cytoplasm
  Evidence for the pathway: by sequence model
Member: Digeranylgeranylglyceryl phosphate synthase, gene MK0953, UniProt Q8TWS9, EC 2.5.1.42
  sn-3-O-(geranylgeranyl)glycerol 1-phosphate + (2E,6E,10E)-geranylgeranyl diphosphate = 2,3-bis-O-(geranylgeranyl)-sn-glycerol 1-phosphate + diphosphate [RHEA:18109]
  Cofactors: Mg(2+)
  Location: Cell membrane; Multi-pass membrane protein
  Function: Prenyltransferase that catalyzes the transfer of the geranylgeranyl moiety of geranylgeranyl diphosphate (GGPP) to the C2 hydroxyl of (S)-3-O-geranylgeranylglyceryl phosphate (GGGP). This reaction is the second ether-bond-formation step in the biosynthesis of archaeal membrane lipids.
  Evidence for the pathway: by sequence model
Member: Digeranylgeranylglycerophospholipid reductase 1, gene MK1443, UniProt Q8TVE9, EC 1.3.-.-
  a 2,3-bis-O-(geranylgeranyl)-sn-glycerol 1-phospholipid + 8 AH2 => a 2,3-bis-O-phytanyl-sn-glycerol 1-phospholipid + 8 A [RHEA:64376]
  2,3-bis-O-(geranylgeranyl)-sn-glycerol 1-phosphate + 8 AH2 => 2,3-bis-O-(phytanyl)-sn-glycerol 1-phosphate + 8 A [RHEA:64368]
  CDP-2,3-bis-O-(geranylgeranyl)-sn-glycerol + 8 AH2 => CDP-2,3-bis-O-(phytanyl)-sn-glycerol + 8 A [RHEA:84207]
  archaetidylserine + 8 AH2 => 2,3-bis-O-phytanyl-sn-glycero-3-phospho-L-serine + 8 A [RHEA:84215]
  Cofactors: FAD
  Function: Is involved in the reduction of 2,3-digeranylgeranylglycerophospholipids (unsaturated archaeols) into 2,3-diphytanylglycerophospholipids (saturated archaeols) in the biosynthesis of archaeal membrane lipids. Catalyzes the formation of archaetidic acid (2,3-di-O-phytanyl-sn-glyceryl phosphate) from 2,3-di-O-geranylgeranylglyceryl phosphate (DGGGP) via the hydrogenation of each double bond of the isoprenoid chains. Is also probably able to reduce double bonds of geranyl groups in CDP-2,3-bis-O-(geranylgeranyl)-sn-glycerol and archaetidylserine, thus acting at various stages in the biosynthesis of archaeal membrane lipids.
  Evidence for the pathway: by sequence model
Member: Digeranylgeranylglycerophospholipid reductase 2, gene MK1645, UniProt Q8TUV8, EC 1.3.-.-
  a 2,3-bis-O-(geranylgeranyl)-sn-glycerol 1-phospholipid + 8 AH2 => a 2,3-bis-O-phytanyl-sn-glycerol 1-phospholipid + 8 A [RHEA:64376]
  2,3-bis-O-(geranylgeranyl)-sn-glycerol 1-phosphate + 8 AH2 => 2,3-bis-O-(phytanyl)-sn-glycerol 1-phosphate + 8 A [RHEA:64368]
  CDP-2,3-bis-O-(geranylgeranyl)-sn-glycerol + 8 AH2 => CDP-2,3-bis-O-(phytanyl)-sn-glycerol + 8 A [RHEA:84207]
  archaetidylserine + 8 AH2 => 2,3-bis-O-phytanyl-sn-glycero-3-phospho-L-serine + 8 A [RHEA:84215]
  Cofactors: FAD
  Evidence for the pathway: by sequence model
Member: CDP-archaeol synthase, gene carS (MK1073), UniProt Q8TWG2, EC 2.7.7.67
  2,3-bis-O-(geranylgeranyl)-sn-glycerol 1-phosphate + CTP + H(+) = CDP-2,3-bis-O-(geranylgeranyl)-sn-glycerol + diphosphate [RHEA:25690]
  Cofactors: Mg(2+)
  Location: Cell membrane; Multi-pass membrane protein
  Function: Catalyzes the formation of CDP-2,3-bis-(O-geranylgeranyl)-sn-glycerol (CDP-archaeol) from 2,3-bis-(O-geranylgeranyl)-sn-glycerol 1-phosphate (DGGGP) and CTP. This reaction is the third ether-bond-formation step in the biosynthesis of archaeal membrane lipids.
  Evidence for the pathway: by sequence model
Member: Glycerol-1-phosphate dehydrogenase [NAD(P)+], gene egsA (MK1230), UniProt Q8TW08, EC 1.1.1.261
  sn-glycerol 1-phosphate + NAD(+) = dihydroxyacetone phosphate + NADH + H(+) [RHEA:21412]
  sn-glycerol 1-phosphate + NADP(+) = dihydroxyacetone phosphate + NADPH + H(+) [RHEA:21416]
  Cofactors: Zn(2+)
  Location: Cytoplasm
  Function: Catalyzes the NAD(P)H-dependent reduction of dihydroxyacetonephosphate (DHAP or glycerone phosphate) to glycerol 1-phosphate (G1P). The G1P thus generated is used as the glycerophosphate backbone of phospholipids in the cellular membranes of Archaea.
  Evidence for the pathway: by sequence model

Pathway: glycerophospholipid metabolism (membrane lipid metabolism) in Methanopyrus kandleri (strain AV19 / DSM 6324 / JCM 9639 / NBRC 100938).
